Curated chemical-gene interactions, Comparative Toxicogenomics Database
Organism: Mus musculus

Interactions in context:
- the compound inhibits the reaction [[Tetradecanoylphorbol Acetate co-treated with Ionomycin] results in increased expression of and results in increased secretion of IL17A protein] (PMID 31001353)
- the compound inhibits the reaction [Tetradecanoylphorbol Acetate results in increased expression of NOS2 mRNA] (PMID 12086399)
- the compound inhibits the reaction [Tetradecanoylphorbol Acetate results in increased expression of NOS2 protein] (PMID 12086399)
- the compound inhibits the reaction [Tetradecanoylphorbol Acetate results in increased activity of ODC1 protein] (PMID 12201673)
- the compound inhibits the reaction [Tetradecanoylphorbol Acetate results in increased expression of ODC1 mRNA] (PMID 12201673)
- the compound inhibits the reaction [Tetradecanoylphorbol Acetate results in increased expression of PTGS1 protein] (PMID 12086399)
- the compound inhibits the reaction [Tetradecanoylphorbol Acetate results in increased expression of PTGS2 mRNA] (PMID 12201673)
- the compound inhibits the reaction [Tetradecanoylphorbol Acetate results in increased expression of PTGS2 protein] (PMID 12201673)
- the compound inhibits the reaction [Bucladesine results in increased phosphorylation of SIK3 protein] (PMID 38164184)
- the compound inhibits the reaction [Tetradecanoylphorbol Acetate results in increased expression of TNF mRNA] (PMID 12086399)
- the compound inhibits the reaction [Tetradecanoylphorbol Acetate results in increased expression of TNF protein] (PMID 12201673)

Effects on cell and tissue processes:
- the compound results in decreased lipid droplet formation, in 3T3-L1 Cells (PMID 24070160)
- the compound results in increased negative regulation of fat cell differentiation, in 3T3-L1 Cells (PMID 24070160)
- the compound results in increased positive regulation of apoptotic process, in Skin, Cell Line, Tumor (PMID 24070160)
- the compound inhibits the reaction [[1-Methyl-3-isobutylxanthine results in increased positive regulation of melanin biosynthetic process] which results in increased abundance of Melanins], in Cell Line, Tumor (PMID 38164184)
- the compound inhibits the reaction [[Bucladesine results in increased positive regulation of melanin biosynthetic process] which results in increased abundance of Melanins], in Cell Line, Tumor (PMID 38164184)
- the compound inhibits the reaction [[Colforsin results in increased positive regulation of melanin biosynthetic process] which results in increased abundance of Melanins], in Cell Line, Tumor (PMID 38164184)
- the compound inhibits the reaction [[POMC protein results in increased positive regulation of melanin biosynthetic process] which results in increased abundance of Melanins], in Cell Line, Tumor (PMID 38164184)
- the compound inhibits the reaction [Tetradecanoylphorbol Acetate results in increased transcription factor AP-1 complex], in NIH 3T3 Cells (PMID 10517978)

Compound: yakuchinone-A (MeSH C042566)
